BioModels MODEL1107050000: Bialik2010_Apoptosis_SPIKEmodel (part 2 of 2)

Publication: PMID 20537543

This model is from the article:
Systems biology analysis of programmed cell death
Shani Bialik, Einat Zalckvar, Yaara Ber, Assaf D. Rubinstein, Adi Kimchi Trends in Biochemical Sciences Volume 35, Issue 10, 556-564, 27 May 2010 20537543 ,
Abstract:
Systems biology, a combined computational and experimental approach to analyzing complex biological systems, has recently been applied to understanding the pathways that regulate programmed cell death. This approach has become especially crucial because recent advances have resulted in an expanded view of the network, to include not just a single death module (apoptosis) but multiple death programs, including programmed necrosis and autophagic cell death. Current research directions in the systems biology field range from quantitative analysis of subprocesses of individual death pathways to the study of interconnectivity among the various death modules of the larger network. These initial studies have provided great advances in our understanding of programmed cell death and have important clinical implications for drug target research.
Brief Note about the model: This model is an export of 26 SPIKE Apoptosis Networks to SBML format. This is a pathway model (not quantitative model) of Apoptosis.
Apoptosis, or type I cell death, is a form of programmed cell death characterized by fragmentation of the cytoplasm and nucleus, chromatin condensation and fragmentation, cytoskeletal collapse, membrane blebbing, and finally, disintegration of the cell into apoptotic bodies, which are engulfed by adjacent cells, thereby avoiding an inflammatory response. It serves to model tissues during embryonic development, to regulate cell number by eliminating excess cells, and to remove damaged, mutated or infected cells. Defective or excessive apoptosis can lead to cancer or autoimmune and degenerative diseases, respectively. Apoptosis is executed by a family of cysteine proteases, the caspases, which function in a proteolytic cascade that is initiated by either the intrinsic mitochondrial-based pathway leading to apoptosome formation, or the extrinsic pathway, which involves activation of death receptors by their extracellular ligands to form the DISC. The most distal caspases, known as the executioner caspases, cleave numerous cellular substrates, thereby leading to specific dismantling of the cell. Apoptosis is regulated by multiple proteins at several levels, including the Bcl-2 family, which regulate the release of apoptogenic factors from the mitochondria, and the IAP family, which regulate caspase activity, and is countered by survival signals eminating from the NF-kB signaling pathway. Although most of the regulation occurs at the post-translational level, involving protein-protein interactions, proteolysis, changes in subcellular localization and phosphorylation, transcriptional control, such as by p53, can also modulate the expression levels of several key apoptotic proteins.

90. Regulation_of_BAD_on_BCL2L2_using_Physical Interaction (conformational transition): NonActive_BCL2L2 => Active_BCL2L2
   inhibitor: Active_BAD
   PMID 10381646
91. Regulation_of_BBC3_on_BCL2L2_using_Physical Interaction (conformational transition): NonActive_BCL2L2 => Active_BCL2L2
   inhibitor: Active_BBC3
   PMID 15694340
92. Regulation_of_DYNLL1_on_BCL2L11_using_Physical Interaction (conformational transition): NonActive_BCL2L11 => Active_BCL2L11
   inhibitor: Active_DYNLL1
   PMID 14561217, PMID 10198631
93. Regulation_of_BCL2L11_on_BCL2L2_using_Physical Interaction (conformational transition): NonActive_BCL2L2 => Active_BCL2L2
   inhibitor: Active_BCL2L11
   PMID 9731710, PMID 9430630
94. Regulation_of_CFLAR_on_CASP10_using_Physical Interaction (conformational transition): NonActive_CASP10 => Active_CASP10
   inhibitor: Active_CFLAR
   PMID 9289491, PMID 9228018
95. Regulation_of_BCL2L11_on_BCL2_using_Physical Interaction (conformational transition): NonActive_BCL2 => Active_BCL2
   inhibitor: Active_BCL2L11
   PMID 9731710
96. Regulation_of_BID_on_BCL2L1_using_Physical Interaction (conformational transition): NonActive_BCL2L1 => Active_BCL2L1
   inhibitor: Active_BID
   PMID 15694340, PMID 9727492
97. Regulation_of_BCL2L11_on_BCL2L1_using_Physical Interaction (conformational transition): NonActive_BCL2L1 => Active_BCL2L1
   inhibitor: Active_BCL2L11
   PMID 9430630, PMID 9731710
98. Regulation_of_BCL2_on_BAK1_using_Physical Interaction (conformational transition): NonActive_BAK1 => Active_BAK1
   inhibitor: Active_BCL2
   PMID 9463381
99. Regulation_of_BCL2L11_on_BAK1_using_Physical Interaction (conformational transition): NonActive_BAK1 => Active_BAK1
   catalyst: Active_BCL2L11
   PMID 12242151
100. Regulation_of_CASP3_on_CASP8_using_Proteolytic Processing (degradation): NonActive_CASP8 => Active_CASP8
   catalyst: Active_CASP3
   PMID 9922454
101. Regulation_of_BCL2L1_on_BAK1_using_Physical Interaction (conformational transition): NonActive_BAK1 => Active_BAK1
   inhibitor: Active_BCL2L1
   PMID 18178565, PMID 11175750
102. Regulation_of_CASP3_on_CASP10_using_Proteolytic Processing (degradation): NonActive_CASP10 => Active_CASP10
   catalyst: Active_CASP3
   PMID 9922454
103. Regulation_of_PPP1CA_on_BAD_using_Dephosphorylation (dephosphorylation): NonActive_BAD => Active_BAD
   catalyst: Active_PPP1CA
   PMID 10811615
104. Regulation_of_AKT1_on_BAD_using_Phosphorylation (phosphorylation): NonActive_BAD => Active_BAD
   inhibitor: Active_AKT1
   PMID 16341064, PMID 9346240, PMID 14737178, PMID 9381178
105. Regulation_of_LRDD_on_RIPK1_using_Physical Interaction (conformational transition): NonActive_RIPK1 => Active_RIPK1
   catalyst: Active_LRDD
   PMID 16360037
106. Regulation_of_LRDD_on_CRADD_using_Physical Interaction (conformational transition): NonActive_CRADD => Active_CRADD
   catalyst: Active_LRDD
   PMID 15073321
107. Regulation_of_CRADD_on_RIPK1_using_Physical Interaction (conformational transition): NonActive_RIPK1 => Active_RIPK1
   catalyst: Active_CRADD
   PMID 9044836
108. Regulation_of_CRADD_on_CASP2_using_Physical Interaction (conformational transition): NonActive_CASP2 => Active_CASP2
   catalyst: Active_CRADD
   PMID 8985253, PMID 9695946
109. Regulation_of_BBC3_on_BCL2L1_using_Physical Interaction (conformational transition): NonActive_BCL2L1 => Active_BCL2L1
   inhibitor: Active_BBC3
   PMID 15694340
110. Regulation_of_CASP2_on_TRAF2_using_Physical Interaction (conformational transition): NonActive_TRAF2 => Active_TRAF2
   catalyst: Active_CASP2
   PMID 15590671
111. Regulation_of_BBC3_on_BCL2_using_Physical Interaction (conformational transition): NonActive_BCL2 => Active_BCL2
   inhibitor: Active_BBC3
   PMID 15694340
112. Regulation_of_TRAF2_on_RIPK1_using_Ubiquitination (ubiquitination): NonActive_RIPK1 => Active_RIPK1
   catalyst: Active_TRAF2
   PMID 8702708, PMID 18981220, PMID 8612133
113. Regulation_of_TRADD_on_RIPK1_using_Physical Interaction (conformational transition): NonActive_RIPK1 => Active_RIPK1
   catalyst: Active_TRADD
   PMID 8612133
114. Regulation_of_CASP3_on_ACIN1_using_Proteolytic Processing (degradation): NonActive_ACIN1 => Active_ACIN1
   catalyst: Active_CASP3
   PMID 10490026
115. Regulation_of_PMAIP1_on_BCL2_using_Physical Interaction (conformational transition): NonActive_BCL2 => Active_BCL2
   inhibitor: Active_PMAIP1
   PMID 10807576, PMID 15725726
116. Regulation_of_PMAIP1_on_BAX_using_Physical Interaction (conformational transition): NonActive_BAX => Active_BAX
   catalyst: Active_PMAIP1
   PMID 15705586
117. Regulation_of_SH3GLB1_on_BAX_using_Physical Interaction (conformational transition): NonActive_BAX => Active_BAX
   catalyst: Active_SH3GLB1
   PMID 16227588, PMID 11259440
118. Regulation_of_SH3GLB1_on_BAK1_using_Physical Interaction (conformational transition): NonActive_BAK1 => Active_BAK1
   catalyst: Active_SH3GLB1
   PMID 16227588
119. Regulation_of_BBC3_on_BAX_using_Physical Interaction (conformational transition): NonActive_BAX => Active_BAX
   catalyst: Active_BBC3
   PMID 15574335
120. Regulation_of_LRDD_on_CASP2_using_Physical Interaction (conformational transition): NonActive_CASP2 => Active_CASP2
   catalyst: Active_LRDD
   PMID 15073321
121. Regulation_of_CFLAR_on_CASP8_using_Physical Interaction (conformational transition): NonActive_CASP8 => Active_CASP8
   inhibitor: Active_CFLAR
   PMID 9880531
122. Regulation_of_TNFRSF10A_on_FADD_using_Physical Interaction (conformational transition): NonActive_FADD => Active_FADD
   catalyst: Active_TNFRSF10A
   PMID 9430228, PMID 9430227
123. Regulation_of_BAK1_on_AIFM1_using_Indirect: NonActive_AIFM1 => Active_AIFM1
   catalyst: Active_BAK1
   PMID 12232790
124. Regulation_of_BAX_on_DIABLO_using_Indirect: NonActive_DIABLO => Active_DIABLO
   catalyst: Active_BAX
   PMID 12232790
125. Regulation_of_AIFM1_on_DNA fragmentation_using_Other: DNA fragmentation => DNA fragmentation
   catalyst: Active_AIFM1
   PMID 9989411
126. Regulation_of_ENDOG_on_DNA fragmentation_using_Other: DNA fragmentation => DNA fragmentation
   catalyst: Active_ENDOG
   PMID 11452314
127. Regulation_of_GSN_on_cytosk. stability_using_Other: cytosk. stability => cytosk. stability
   catalyst: Active_GSN
   PMID 10047530
128. Regulation_of_DAPK1_on_DAPK3_using_Phosphorylation (phosphorylation): NonActive_DAPK3 => Active_DAPK3
   catalyst: Active_DAPK1
   PMID 15367680
129. Regulation_of_DFFA_on_DFFB_using_Physical Interaction (conformational transition): NonActive_DFFB => Active_DFFB
   inhibitor: Active_DFFA
   PMID 10527860, PMID 10932250
130. Regulation_of_CTNNB1_on_cytosk. stability_using_Other: cytosk. stability => cytosk. stability
   catalyst: Active_CTNNB1
   PMID 17854762
131. Regulation_of_GORASP1_on_Golgi fragmentation_using_Other: Golgi fragmentation => Golgi fragmentation
   inhibitor: Active_GORASP1
   PMID 9346242
132. Regulation_of_GOLGA3_on_Golgi fragmentation_using_Other: Golgi fragmentation => Golgi fragmentation
   inhibitor: Active_GOLGA3
   PMID 9346242
133. Regulation_of_DAPK1_on_DAPK1_using_Phosphorylation (phosphorylation): NonActive_DAPK1 => Active_DAPK1
   inhibitor: Active_DAPK1
   PMID 11579085
134. Regulation_of_LMNA_on_nuclear integrity_using_Other: nuclear integrity => nuclear integrity
   catalyst: Active_LMNA
   PMID 17504143
135. Regulation_of_BID_on_BAK1_using_Physical Interaction (conformational transition): NonActive_BAK1 => Active_BAK1
   catalyst: Active_BID
   PMID 10950869
136. Regulation_of_CASP9_on_CASP3_using_Proteolytic Processing (degradation): NonActive_CASP3 => Active_CASP3
   catalyst: Active_CASP9
   PMID 9390557
137. Regulation_of_BID_on_BAX_using_Physical Interaction (conformational transition): NonActive_BAX => Active_BAX
   catalyst: Active_BID
   PMID 15574335
138. Regulation_of_APAF1_on_CASP9_using_Physical Interaction (conformational transition): NonActive_CASP9 => Active_CASP9
   catalyst: Active_APAF1
   PMID 9488720, PMID 9922454
139. Regulation_of_DIABLO_on_XIAP_using_Physical Interaction (conformational transition): NonActive_XIAP => Active_XIAP
   inhibitor: Active_DIABLO
   PMID 10929712, PMID 17560374
140. Regulation_of_CASP8_on_CASP3_using_Proteolytic Processing (degradation): NonActive_CASP3 => Active_CASP3
   catalyst: Active_CASP8
   PMID 9765224, PMID 11437602
141. Regulation_of_FADD_on_CASP8_using_Physical Interaction (conformational transition): NonActive_CASP8 => Active_CASP8
   catalyst: Active_FADD
   PMID 8681376
142. Regulation_of_RIPK1_on_IKK_using_Physical Interaction (conformational transition): NonActive_IKK complex => Active_IKK complex
   catalyst: Active_RIPK1
   PMID 12654725
143. Regulation_of_RIPK1_on_FADD_using_Physical Interaction (conformational transition): NonActive_FADD => Active_FADD
   catalyst: Active_RIPK1
   PMID 11002422
144. Regulation_of_CASP8_on_CASP7_using_Other: NonActive_CASP7 => Active_CASP7
   catalyst: Active_CASP8
   PMID 18329793
145. Regulation_of_CASP8_on_BID_using_Proteolytic Processing (degradation): NonActive_BID => Active_BID
   catalyst: Active_CASP8
   PMID 9727491, PMID 9727492
146. Regulation_of_BAK1_on_CYCS_using_Indirect: NonActive_CYCS => Active_CYCS
   catalyst: Active_BAK1
   PMID 12232790, PMID 11326099
147. Regulation_of_BAK1_on_DIABLO_using_Indirect: NonActive_DIABLO => Active_DIABLO
   catalyst: Active_BAK1
   PMID 12232790
148. Regulation_of_BAX_on_HTRA2_using_Indirect: NonActive_HTRA2 => Active_HTRA2
   catalyst: Active_BAX
   PMID 12232790
149. Regulation_of_CASP9_on_CASP7_using_Proteolytic Processing (degradation): NonActive_CASP7 => Active_CASP7
   catalyst: Active_CASP9
   PMID 9922454, PMID 17899380
150. Regulation_of_CASP3_on_GSN_using_Proteolytic Processing (degradation): NonActive_GSN => Active_GSN
   catalyst: Active_CASP3
   PMID 9930654, PMID 9323209
151. Regulation_of_ROCK1_on_DAPK3_using_Phosphorylation (phosphorylation): NonActive_DAPK3 => Active_DAPK3
   catalyst: Active_ROCK1
   PMID 17158456
152. Regulation_of_CASP3_on_PARP1_using_Proteolytic Processing (degradation): NonActive_PARP1 => Active_PARP1
   inhibitor: Active_CASP3
   PMID 7774019
153. Regulation_of_BAD_on_BCL2L1_using_Physical Interaction (conformational transition): NonActive_BCL2L1 => Active_BCL2L1
   inhibitor: Active_BAD
   PMID 11494146, PMID 11483855, PMID 11583631, PMID 7834748
154. Regulation_of_CASP3_on_EIF4EBP1_using_Proteolytic Processing (degradation): NonActive_EIF4EBP1 => Active_EIF4EBP1
   inhibitor: Active_CASP3
   PMID 10672017
155. Regulation_of_TNFSF10_on_TNFRSF10C_using_Physical Interaction (conformational transition): NonActive_TNFRSF10C => Active_TNFRSF10C
   inhibitor: Active_TNFSF10
   PMID 9082980
156. Regulation_of_EIF2S3_on_protein translation_using_Other: cap-dependent translation initiation => cap-dependent translation initiation
   catalyst: Active_EIF2S3
   PMID 14635255
157. Regulation_of_EIF2S2_on_protein translation_using_Other: cap-dependent translation initiation => cap-dependent translation initiation
   catalyst: Active_EIF2S2
   PMID 14635255
158. Regulation_of_CASP3_on_SPTAN1_using_Proteolytic Processing (degradation): NonActive_SPTAN1 => Active_SPTAN1
   inhibitor: Active_CASP3
   PMID 9624143, PMID 8910516
159. Regulation_of_CASP3_on_EIF4G1_using_Proteolytic Processing (degradation): NonActive_EIF4G1 => Active_EIF4G1
   inhibitor: Active_CASP3
   PMID 10611228, PMID 9819442
160. Regulation_of_CASP3_on_EIF4G3_using_Proteolytic Processing (degradation): NonActive_EIF4G3 => Active_EIF4G3
   inhibitor: Active_CASP3
   PMID 10672017, PMID 10611228
161. Regulation_of_FADD_on_CASP10_using_Physical Interaction (conformational transition): NonActive_CASP10 => Active_CASP10
   catalyst: Active_FADD
   PMID 11717445
162. Regulation_of_BAX_on_AIFM1_using_Indirect: NonActive_AIFM1 => Active_AIFM1
   catalyst: Active_BAX
   PMID 12232790
163. Regulation_of_BAX_on_CYCS_using_Indirect: NonActive_CYCS => Active_CYCS
   catalyst: Active_BAX
   PMID 11326099, PMID 12232790
164. Regulation_of_CFLAR_on_FADD_using_Physical Interaction (conformational transition): NonActive_FADD => Active_FADD
   inhibitor: Active_CFLAR
   PMID 9217161
165. Regulation_of_CASP3_on_BCL2_using_Proteolytic Processing (degradation): NonActive_BCL2 => Active_BCL2
   inhibitor: Active_CASP3
   PMID 9395403
166. Regulation_of_CASP3_on_CASP6_using_Proteolytic Processing (degradation): NonActive_CASP6 => Active_CASP6
   catalyst: Active_CASP3
   PMID 17899380
167. Regulation_of_BIRC5_on_CASP7_using_Physical Interaction (conformational transition): NonActive_CASP7 => Active_CASP7
   inhibitor: Active_BIRC5
   PMID 11170436
168. Regulation_of_BIRC5_on_CASP3_using_Physical Interaction (conformational transition): NonActive_CASP3 => Active_CASP3
   inhibitor: Active_BIRC5
   PMID 9850056
169. Regulation_of_RPS6KA3_on_BAD_using_Phosphorylation (phosphorylation): NonActive_BAD => Active_BAD
   inhibitor: Active_RPS6KA3
   PMID 10976111, PMID 11983683, PMID 10558990
170. Regulation_of_CASP3_on_EIF2S2_using_Proteolytic Processing (degradation): NonActive_EIF2S2 => Active_EIF2S2
   inhibitor: Active_CASP3
   PMID 10672017
171. Regulation_of_CDK1_on_BIRC5_using_Phosphorylation (phosphorylation): NonActive_BIRC5 => Active_BIRC5
   catalyst: Active_CDK1
   PMID 12517802, PMID 11069302
172. Regulation_of_RPS6KA1_on_BAD_using_Phosphorylation (phosphorylation): NonActive_BAD => Active_BAD
   inhibitor: Active_RPS6KA1
   PMID 18039929
173. Regulation_of_ATP_on_APAF1_using_Physical Interaction (conformational transition): NonActive_APAF1 => Active_APAF1
   catalyst: ATP
   PMID 9390557
174. Regulation_of_CASP3_on_EIF4G2_using_Proteolytic Processing (degradation): NonActive_EIF4G2 => Active_EIF4G2
   inhibitor: Active_CASP3
   PMID 10611228, PMID 10672017
175. Regulation_of_CASP3_on_EIF2S3_using_Proteolytic Processing (degradation): NonActive_EIF2S3 => Active_EIF2S3
   inhibitor: Active_CASP3
   PMID 10672017
176. Regulation_of_CASP2_on_RIPK1_using_Physical Interaction (conformational transition): NonActive_RIPK1 => Active_RIPK1
   catalyst: Active_CASP2
   PMID 15590671
177. Regulation_of_CASP3_on_CASP9_using_Proteolytic Processing (degradation): NonActive_CASP9 => Active_CASP9
   catalyst: Active_CASP3
   PMID 8900201
178. Regulation_of_CASP10_on_RIPK1_using_Proteolytic Processing (degradation): NonActive_RIPK1 => Active_RIPK1
   inhibitor: Active_CASP10
   PMID 16186808
179. Regulation_of_BAD_on_BCL2_using_Physical Interaction (conformational transition): NonActive_BCL2 => Active_BCL2
   inhibitor: Active_BAD
   PMID 9463381, PMID 7834748, PMID 11583631, PMID 11483855
180. Regulation_of_CASP10_on_BID_using_Proteolytic Processing (degradation): NonActive_BID => Active_BID
   catalyst: Active_CASP10
   PMID 16186808
181. Regulation_of_BCL2_on_BAX_using_Other: NonActive_BAX => Active_BAX
   inhibitor: Active_BCL2
   PMID 8358790, PMID 9111042, PMID 9463381
182. Regulation_of_BCL2L1_on_BAX_using_Physical Interaction (conformational transition): NonActive_BAX => Active_BAX
   inhibitor: Active_BCL2L1
   PMID 9153240, PMID 9111042, PMID 18178565, PMID 11283018, PMID 9742125
183. Regulation_of_CASP10_on_CASP3_using_Proteolytic Processing (degradation): NonActive_CASP3 => Active_CASP3
   catalyst: Active_CASP10
   PMID 9765224, PMID 11717445
184. Regulation_of_NAIP_on_CASP3_using_Physical Interaction (conformational transition): NonActive_CASP3 => Active_CASP3
   inhibitor: Active_NAIP
   PMID 9990849
185. Regulation_of_XIAP_on_CASP3_using_Physical Interaction (conformational transition): NonActive_CASP3 => Active_CASP3
   inhibitor: Active_XIAP
   PMID 9990849
186. Regulation_of_BIRC7_on_CASP3_using_Physical Interaction (conformational transition): NonActive_CASP3 => Active_CASP3
   inhibitor: Active_BIRC7
   PMID 9990849
187. Regulation_of_BIRC8_on_CASP3_using_Physical Interaction (conformational transition): NonActive_CASP3 => Active_CASP3
   inhibitor: Active_BIRC8
   PMID 9990849
188. Regulation_of_MYL12A_on_myosin II_using_Other: NonActive_myosin II => Active_myosin II
   catalyst: Active_MYL12A
   PMID 10047526
189. Regulation_of_MYL5_on_myosin II_using_Other: NonActive_myosin II => Active_myosin II
   catalyst: Active_MYL5
   PMID 10047526
190. Regulation_of_MYL10_on_myosin II_using_Other: NonActive_myosin II => Active_myosin II
   catalyst: Active_MYL10
   PMID 10047526
191. Regulation_of_MYL12B_on_myosin II_using_Other: NonActive_myosin II => Active_myosin II
   catalyst: Active_MYL12B
   PMID 10047526
192. Regulation_of_MYL7_on_myosin II_using_Other: NonActive_myosin II => Active_myosin II
   catalyst: Active_MYL7
   PMID 10047526
193. Regulation_of_DAPK3_on_MYL12A_using_Phosphorylation (phosphorylation): NonActive_MYL12A => Active_MYL12A
   catalyst: Active_DAPK3
   PMID 11781833, PMID 15096528, PMID 10356987
194. Regulation_of_DAPK3_on_MYL5_using_Phosphorylation (phosphorylation): NonActive_MYL5 => Active_MYL5
   catalyst: Active_DAPK3
   PMID 11781833, PMID 15096528, PMID 10356987
195. Regulation_of_DAPK3_on_MYL10_using_Phosphorylation (phosphorylation): NonActive_MYL10 => Active_MYL10
   catalyst: Active_DAPK3
   PMID 11781833, PMID 15096528, PMID 10356987
196. Regulation_of_DAPK3_on_MYL12B_using_Phosphorylation (phosphorylation): NonActive_MYL12B => Active_MYL12B
   catalyst: Active_DAPK3
   PMID 11781833, PMID 15096528, PMID 10356987
197. Regulation_of_DAPK3_on_MYL7_using_Phosphorylation (phosphorylation): NonActive_MYL7 => Active_MYL7
   catalyst: Active_DAPK3
   PMID 11781833, PMID 15096528, PMID 10356987
198. Regulation_of_DAPK1_on_MYL12A_using_Phosphorylation (phosphorylation): NonActive_MYL12A => Active_MYL12A
   catalyst: Active_DAPK1
   PMID 15002035, PMID 14600263, PMID 11485996
199. Regulation_of_DAPK1_on_MYL5_using_Phosphorylation (phosphorylation): NonActive_MYL5 => Active_MYL5
   catalyst: Active_DAPK1
   PMID 15002035, PMID 14600263, PMID 11485996
200. Regulation_of_DAPK1_on_MYL10_using_Phosphorylation (phosphorylation): NonActive_MYL10 => Active_MYL10
   catalyst: Active_DAPK1
   PMID 15002035, PMID 14600263, PMID 11485996
201. Regulation_of_DAPK1_on_MYL12B_using_Phosphorylation (phosphorylation): NonActive_MYL12B => Active_MYL12B
   catalyst: Active_DAPK1
   PMID 15002035, PMID 14600263, PMID 11485996
202. Regulation_of_DAPK1_on_MYL7_using_Phosphorylation (phosphorylation): NonActive_MYL7 => Active_MYL7
   catalyst: Active_DAPK1
   PMID 15002035, PMID 14600263, PMID 11485996
203. Regulation_of_ROCK1_on_MYL12A_using_Phosphorylation (phosphorylation): NonActive_MYL12A => Active_MYL12A
   catalyst: Active_ROCK1
   PMID 8702756, PMID 11283607
204. Regulation_of_ROCK1_on_MYL5_using_Phosphorylation (phosphorylation): NonActive_MYL5 => Active_MYL5
   catalyst: Active_ROCK1
   PMID 8702756, PMID 11283607
205. Regulation_of_ROCK1_on_MYL10_using_Phosphorylation (phosphorylation): NonActive_MYL10 => Active_MYL10
   catalyst: Active_ROCK1
   PMID 8702756, PMID 11283607
206. Regulation_of_ROCK1_on_MYL12B_using_Phosphorylation (phosphorylation): NonActive_MYL12B => Active_MYL12B
   catalyst: Active_ROCK1
   PMID 8702756, PMID 11283607
207. Regulation_of_ROCK1_on_MYL7_using_Phosphorylation (phosphorylation): NonActive_MYL7 => Active_MYL7
   catalyst: Active_ROCK1
   PMID 8702756, PMID 11283607
208. Regulation_of_IKK_on_NFKBIA_using_Phosphorylation (phosphorylation): NonActive_NFKBIA => Active_NFKBIA
   inhibitor: Active_IKK complex
   PMID 10644043
209. Regulation_of_IKK_on_NFKBIB_using_Phosphorylation (phosphorylation): NonActive_NFKBIB => Active_NFKBIB
   inhibitor: Active_IKK complex
   PMID 10644043
210. Regulation_of_IKK_on_NFKBIE_using_Phosphorylation (phosphorylation): NonActive_NFKBIE => Active_NFKBIE
   inhibitor: Active_IKK complex
   PMID 10644043
211. Regulation_of_EIF4G2_on_CDK1_using_Translational Regulation (translation): mRNA_CDK1 => Active_CDK1
   catalyst: Active_EIF4G2
   PMID 18450493
212. Regulation_of_EIF4G2_on_BCL2_using_Translational Regulation (translation): mRNA_BCL2 => NonActive_BCL2
   catalyst: Active_EIF4G2
   PMID 18450493
213. Regulation_of_EIF4G2_on_XIAP_using_Translational Regulation (translation): mRNA_XIAP => NonActive_XIAP
   catalyst: Active_EIF4G2
   PMID 11943866
214. Regulation_of_EIF4G2_on_BIRC2_using_Translational Regulation (translation): mRNA_BIRC2 => NonActive_BIRC2
   catalyst: Active_EIF4G2
   PMID 14960583
215. Regulation_of_EIF4G2_on_APAF1_using_Translational Regulation (translation): mRNA_APAF1 => NonActive_APAF1
   catalyst: Active_EIF4G2
   PMID 11943866
216. Regulation_of_DFFB_on_DNA fragmentation_using_Transcription Regulation (transcription): DNA fragmentation => DNA fragmentation
   catalyst: Active_DFFB
   PMID 9108473
217. Regulation_of_ACIN1_on_chromatin condensation_using_Transcription Regulation (transcription): chromatin condensation => chromatin condensation
   catalyst: Active_ACIN1
   PMID 10490026
218. Regulation_of_EIF4G2_on_EIF4G2_using_Translational Regulation (translation): mRNA_EIF4G2 => NonActive_EIF4G2
   catalyst: Active_EIF4G2
   PMID 18003655, PMID 11943866